RHEA:22120: succinate--CoA ligase (GDP-forming) (part 3 of 3)

- Pseudomonas paraeruginosa (strain DSM 24068 / PA7) (Pseudomonas aeruginosa (strain PA7)): sucC, Succinate--CoA ligase [ADP-forming] subunit beta (A6V7K5; physiological direction right-to-left; by sequence model)
- Pseudomonas putida (strain ATCC 47054 / DSM 6125 / CFBP 8728 / NCIMB 11950 / KT2440): sucC, Succinate--CoA ligase [ADP-forming] subunit beta (Q88FB2; physiological direction right-to-left; by sequence model)
- Pseudomonas putida (strain ATCC 700007 / DSM 6899 / JCM 31910 / BCRC 17059 / LMG 24140 / F1): sucC, Succinate--CoA ligase [ADP-forming] subunit beta (A5W114; physiological direction right-to-left; by sequence model)
- Pseudomonas putida (strain GB-1): sucC, Succinate--CoA ligase [ADP-forming] subunit beta (B0KNW8; physiological direction right-to-left; by sequence model)
- Pseudomonas putida (strain W619): sucC, Succinate--CoA ligase [ADP-forming] subunit beta (B1JAV3; physiological direction right-to-left; by sequence model)
- Pseudomonas savastanoi pv. phaseolicola (strain 1448A / Race 6) (Pseudomonas syringae pv. phaseolicola (strain 1448A / Race 6)): sucC, Succinate--CoA ligase [ADP-forming] subunit beta (Q48K68; physiological direction right-to-left; by sequence model)
- Pseudomonas syringae pv. syringae (strain B728a): sucC, Succinate--CoA ligase [ADP-forming] subunit beta (Q4ZUW7; physiological direction right-to-left; by sequence model)
- Pseudomonas syringae pv. tomato (strain ATCC BAA-871 / DC3000): sucC, Succinate--CoA ligase [ADP-forming] subunit beta (Q883Z4; physiological direction right-to-left; by sequence model)
- Psychrobacter arcticus (strain DSM 17307 / VKM B-2377 / 273-4): sucC, Succinate--CoA ligase [ADP-forming] subunit beta (Q4FVH9; physiological direction right-to-left; by sequence model)
- Psychrobacter cryohalolentis (strain ATCC BAA-1226 / DSM 17306 / VKM B-2378 / K5): sucC, Succinate--CoA ligase [ADP-forming] subunit beta (Q1QEK5; physiological direction right-to-left; by sequence model)
- Psychrobacter sp. (strain PRwf-1): sucC, Succinate--CoA ligase [ADP-forming] subunit beta (A5WC33; physiological direction right-to-left; by sequence model)
- Psychromonas ingrahamii (strain DSM 17664 / CCUG 51855 / 37): sucC, Succinate--CoA ligase [ADP-forming] subunit beta (A1SWX6; physiological direction right-to-left; by sequence model)
- Pyrobaculum aerophilum (strain ATCC 51768 / DSM 7523 / JCM 9630 / CIP 104966 / NBRC 100827 / IM2): sucC, Succinate--CoA ligase [ADP-forming] subunit beta (Q8ZVF3; physiological direction right-to-left; by sequence model)
- Pyrobaculum arsenaticum (strain DSM 13514 / JCM 11321 / PZ6): sucC, Succinate--CoA ligase [ADP-forming] subunit beta (A4WL16; physiological direction right-to-left; by sequence model)
- Pyrobaculum calidifontis (strain DSM 21063 / JCM 11548 / VA1): sucC, Succinate--CoA ligase [ADP-forming] subunit beta (A3MWQ7; physiological direction right-to-left; by sequence model)
- Pyrobaculum islandicum (strain DSM 4184 / JCM 9189 / GEO3): sucC, Succinate--CoA ligase [ADP-forming] subunit beta (A1RTB8; physiological direction right-to-left; by sequence model)
- Ralstonia nicotianae (strain ATCC BAA-1114 / GMI1000) (Ralstonia solanacearum): sucC, Succinate--CoA ligase [ADP-forming] subunit beta (Q8Y1Y3; physiological direction right-to-left; by sequence model)
- Ralstonia pickettii (strain 12J): sucC, Succinate--CoA ligase [ADP-forming] subunit beta (B2UGE2; physiological direction right-to-left; by sequence model)
- Rattus norvegicus (Rat): Suclg1, Succinate--CoA ligase [ADP/GDP-forming] subunit alpha, mitochondrial (P13086; by sequence model)
- Renibacterium salmoninarum (strain ATCC 33209 / DSM 20767 / JCM 11484 / NBRC 15589 / NCIMB 2235): sucC, Succinate--CoA ligase [ADP-forming] subunit beta (A9WKU9; physiological direction right-to-left; by sequence model)
- Rhizobium etli (strain ATCC 51251 / DSM 11541 / JCM 21823 / NBRC 15573 / CFN 42): sucC, Succinate--CoA ligase [ADP-forming] subunit beta (Q2K3F0; physiological direction right-to-left; by sequence model)
- Rhizobium etli (strain CIAT 652): sucC, Succinate--CoA ligase [ADP-forming] subunit beta (B3PQ90; physiological direction right-to-left; by sequence model)
- Rhizobium johnstonii (strain DSM 114642 / LMG 32736 / 3841) (Rhizobium leguminosarum bv. viciae): sucC, Succinate--CoA ligase [ADP-forming] subunit beta (Q1MAW1; physiological direction right-to-left; by sequence model)
- Rhizobium leguminosarum bv. trifolii (strain WSM2304): sucC, Succinate--CoA ligase [ADP-forming] subunit beta (B5ZSR9; physiological direction right-to-left; by sequence model)
- Rhizobium meliloti (strain 1021) (Ensifer meliloti) (Sinorhizobium meliloti): sucC, Succinate--CoA ligase [ADP-forming] subunit beta (Q9EYG9; physiological direction right-to-left; by sequence model)
- Rhizobium rhizogenes (strain K84 / ATCC BAA-868) (Agrobacterium radiobacter): sucC, Succinate--CoA ligase [ADP-forming] subunit beta (B9JCF4; physiological direction right-to-left; by sequence model)
- Rhizorhabdus wittichii (strain DSM 6014 / CCUG 31198 / JCM 15750 / NBRC 105917 / EY 4224 / RW1) (Sphingomonas wittichii): sucC, Succinate--CoA ligase [ADP-forming] subunit beta (A5VB78; physiological direction right-to-left; by sequence model)
- Rhodococcus erythropolis (strain PR4 / NBRC 100887): sucC, Succinate--CoA ligase [ADP-forming] subunit beta (C1A3F2; physiological direction right-to-left; by sequence model)
- Rhodococcus jostii (strain RHA1): sucC, Succinate--CoA ligase [ADP-forming] subunit beta (Q0S533; physiological direction right-to-left; by sequence model)
- Rhodococcus opacus (strain B4): sucC, Succinate--CoA ligase [ADP-forming] subunit beta (C1AWW6; physiological direction right-to-left; by sequence model)
- Rhodopirellula baltica (strain DSM 10527 / NCIMB 13988 / SH1): sucC, Succinate--CoA ligase [ADP-forming] subunit beta (Q7UKI3; physiological direction right-to-left; by sequence model)
- Rhodopseudomonas palustris (strain ATCC BAA-98 / CGA009): sucC, Succinate--CoA ligase [ADP-forming] subunit beta (Q6NDB7; physiological direction right-to-left; by sequence model)
- Rhodopseudomonas palustris (strain BisA53): sucC, Succinate--CoA ligase [ADP-forming] subunit beta (Q07UX6; physiological direction right-to-left; by sequence model)
- Rhodopseudomonas palustris (strain BisB18): sucC, Succinate--CoA ligase [ADP-forming] subunit beta (Q21CW8; physiological direction right-to-left; by sequence model)
- Rhodopseudomonas palustris (strain BisB5): sucC, Succinate--CoA ligase [ADP-forming] subunit beta (Q13DR5; physiological direction right-to-left; by sequence model)
- Rhodopseudomonas palustris (strain HaA2): sucC, Succinate--CoA ligase [ADP-forming] subunit beta (Q2J3G9; physiological direction right-to-left; by sequence model)
- Rhodopseudomonas palustris (strain TIE-1): sucC, Succinate--CoA ligase [ADP-forming] subunit beta (B3Q760; physiological direction right-to-left; by sequence model)
- Rhodospirillum centenum (strain ATCC 51521 / SW): sucC, Succinate--CoA ligase [ADP-forming] subunit beta (B6IP72; physiological direction right-to-left; by sequence model)
- Rhodospirillum rubrum (strain ATCC 11170 / ATH 1.1.1 / DSM 467 / LMG 4362 / NCIMB 8255 / S1): sucC, Succinate--CoA ligase [ADP-forming] subunit beta (Q2RV33; physiological direction right-to-left; by sequence model)
- Rickettsia africae (strain ESF-5): sucC, Succinate--CoA ligase [ADP-forming] subunit beta (C3PNF9; physiological direction right-to-left; by sequence model)
- Rickettsia akari (strain Hartford): sucC, Succinate--CoA ligase [ADP-forming] subunit beta (A8GNF5; physiological direction right-to-left; by sequence model)
- Rickettsia bellii (strain OSU 85-389): sucC, Succinate--CoA ligase [ADP-forming] subunit beta (A8GUV0; physiological direction right-to-left; by sequence model)
- Rickettsia bellii (strain RML369-C): sucC, Succinate--CoA ligase [ADP-forming] subunit beta (Q1RH55; physiological direction right-to-left; by sequence model); sucD, Succinate--CoA ligase [ADP-forming] subunit alpha (Q1RH56; physiological direction right-to-left; by sequence model)
- Rickettsia canadensis (strain McKiel): sucC, Succinate--CoA ligase [ADP-forming] subunit beta (A8EYY8; physiological direction right-to-left; by sequence model)
- Rickettsia conorii (strain ATCC VR-613 / Malish 7): sucC, Succinate--CoA ligase [ADP-forming] subunit beta (Q92I21; physiological direction right-to-left; by sequence model); sucD, Succinate--CoA ligase [ADP-forming] subunit alpha (Q92I22; physiological direction right-to-left; by sequence model)
- Rickettsia felis (strain ATCC VR-1525 / URRWXCal2) (Rickettsia azadi): sucC, Succinate--CoA ligase [ADP-forming] subunit beta (Q4ULQ7; physiological direction right-to-left; by sequence model); sucD, Succinate--CoA ligase [ADP-forming] subunit alpha (Q4ULQ8; physiological direction right-to-left; by sequence model)
- Rickettsia massiliae (strain Mtu5): sucC, Succinate--CoA ligase [ADP-forming] subunit beta (A8F1K7; physiological direction right-to-left; by sequence model)
- Rickettsia peacockii (strain Rustic): sucC, Succinate--CoA ligase [ADP-forming] subunit beta (C4K0K1; physiological direction right-to-left; by sequence model)
- Rickettsia prowazekii (strain Madrid E): sucC, Succinate--CoA ligase [ADP-forming] subunit beta (O05966; physiological direction right-to-left; by sequence model); sucD, Succinate--CoA ligase [ADP-forming] subunit alpha (O08371; physiological direction right-to-left; by sequence model)
- Rickettsia rickettsii (strain Iowa): sucC, Succinate--CoA ligase [ADP-forming] subunit beta (B0BXJ5; physiological direction right-to-left; by sequence model)
- Rickettsia rickettsii (strain Sheila Smith): sucC, Succinate--CoA ligase [ADP-forming] subunit beta (A8GS29; physiological direction right-to-left; by sequence model)
- Rickettsia typhi (strain ATCC VR-144 / Wilmington): sucC, Succinate--CoA ligase [ADP-forming] subunit beta (Q68WU5; physiological direction right-to-left; by sequence model); sucD, Succinate--CoA ligase [ADP-forming] subunit alpha (Q9AKE1; physiological direction right-to-left; by sequence model)
- Roseiflexus castenholzii (strain DSM 13941 / HLO8): sucC, Succinate--CoA ligase [ADP-forming] subunit beta (A7NNW3; physiological direction right-to-left; by sequence model)
- Roseiflexus sp. (strain RS-1): sucC, Succinate--CoA ligase [ADP-forming] subunit beta (A5V080; physiological direction right-to-left; by sequence model)
- Rubrobacter xylanophilus (strain DSM 9941 / JCM 11954 / NBRC 16129 / PRD-1): sucC, Succinate--CoA ligase [ADP-forming] subunit beta (Q1AWI8; physiological direction right-to-left; by sequence model)
- Ruthia magnifica subsp. Calyptogena magnifica: sucC, Succinate--CoA ligase [ADP-forming] subunit beta (A1AVI3; physiological direction right-to-left; by sequence model)
- Saccharophagus degradans (strain 2-40 / ATCC 43961 / DSM 17024): sucC, Succinate--CoA ligase [ADP-forming] subunit beta (Q21IW6; physiological direction right-to-left; by sequence model)
- Saccharopolyspora erythraea (strain ATCC 11635 / DSM 40517 / JCM 4748 / NBRC 13426 / NCIMB 8594 / NRRL 2338): sucC, Succinate--CoA ligase [ADP-forming] subunit beta (A4FP60; physiological direction right-to-left; by sequence model)
- Salinibacter ruber (strain DSM 13855 / M31): sucC, Succinate--CoA ligase [ADP-forming] subunit beta (Q2S3H9; physiological direction right-to-left; by sequence model)
- Salinispora arenicola (strain CNS-205): sucC, Succinate--CoA ligase [ADP-forming] subunit beta (A8M469; physiological direction right-to-left; by sequence model)
- Salinispora tropica (strain ATCC BAA-916 / DSM 44818 / JCM 13857 / NBRC 105044 / CNB-440): sucC, Succinate--CoA ligase [ADP-forming] subunit beta (A4XBE5; physiological direction right-to-left; by sequence model)
- Salmonella agona (strain SL483): sucC, Succinate--CoA ligase [ADP-forming] subunit beta (B5EZG1; physiological direction right-to-left; by sequence model)
- Salmonella arizonae (strain ATCC BAA-731 / CDC346-86 / RSK2980): sucC, Succinate--CoA ligase [ADP-forming] subunit beta (A9MJL9; physiological direction right-to-left; by sequence model)
- Salmonella choleraesuis (strain SC-B67): sucC, Succinate--CoA ligase [ADP-forming] subunit beta (Q57RL3; physiological direction right-to-left; by sequence model)
- Salmonella dublin (strain CT_02021853): sucC, Succinate--CoA ligase [ADP-forming] subunit beta (B5FNF9; physiological direction right-to-left; by sequence model)
- Salmonella enteritidis PT4 (strain P125109): sucC, Succinate--CoA ligase [ADP-forming] subunit beta (B5QWG8; physiological direction right-to-left; by sequence model)
- Salmonella gallinarum (strain 287/91 / NCTC 13346): sucC, Succinate--CoA ligase [ADP-forming] subunit beta (B5R689; physiological direction right-to-left; by sequence model)
- Salmonella heidelberg (strain SL476): sucC, Succinate--CoA ligase [ADP-forming] subunit beta (B4TBD7; physiological direction right-to-left; by sequence model)
- Salmonella newport (strain SL254): sucC, Succinate--CoA ligase [ADP-forming] subunit beta (B4SZE2; physiological direction right-to-left; by sequence model)
- Salmonella paratyphi A (strain AKU_12601): sucC, Succinate--CoA ligase [ADP-forming] subunit beta (B5BC72; physiological direction right-to-left; by sequence model)
- Salmonella paratyphi A (strain ATCC 9150 / SARB42): sucC, Succinate--CoA ligase [ADP-forming] subunit beta (Q5PCM7; physiological direction right-to-left; by sequence model)
- Salmonella paratyphi B (strain ATCC BAA-1250 / SPB7): sucC, Succinate--CoA ligase [ADP-forming] subunit beta (A9MTQ2; physiological direction right-to-left; by sequence model)
- Salmonella paratyphi C (strain RKS4594): sucC, Succinate--CoA ligase [ADP-forming] subunit beta (C0PWE7; physiological direction right-to-left; by sequence model)
- Salmonella schwarzengrund (strain CVM19633): sucC, Succinate--CoA ligase [ADP-forming] subunit beta (B4TQ53; physiological direction right-to-left; by sequence model)
- Salmonella typhi: sucC, Succinate--CoA ligase [ADP-forming] subunit beta (P66870; physiological direction right-to-left; by sequence model)
- Salmonella typhimurium (strain LT2 / SGSC1412 / ATCC 700720): sucC, Succinate--CoA ligase [ADP-forming] subunit beta (P66869; physiological direction right-to-left; by sequence model)
- Serratia proteamaculans (strain 568): sucC, Succinate--CoA ligase [ADP-forming] subunit beta (A8GB83; physiological direction right-to-left; by sequence model)
- Shewanella amazonensis (strain ATCC BAA-1098 / SB2B): sucC, Succinate--CoA ligase [ADP-forming] subunit beta (A1S5I0; physiological direction right-to-left; by sequence model)
- Shewanella baltica (strain OS155 / ATCC BAA-1091): sucC, Succinate--CoA ligase [ADP-forming] subunit beta (A3D5J3; physiological direction right-to-left; by sequence model)
- Shewanella baltica (strain OS185): sucC, Succinate--CoA ligase [ADP-forming] subunit beta (A6WPA4; physiological direction right-to-left; by sequence model)
- Shewanella baltica (strain OS195): sucC, Succinate--CoA ligase [ADP-forming] subunit beta (A9L532; physiological direction right-to-left; by sequence model)
- Shewanella baltica (strain OS223): sucC, Succinate--CoA ligase [ADP-forming] subunit beta (B8E770; physiological direction right-to-left; by sequence model)
- Shewanella denitrificans (strain OS217 / ATCC BAA-1090 / DSM 15013): sucC, Succinate--CoA ligase [ADP-forming] subunit beta (Q12M63; physiological direction right-to-left; by sequence model)
- Shewanella frigidimarina (strain NCIMB 400): sucC, Succinate--CoA ligase [ADP-forming] subunit beta (Q080X8; physiological direction right-to-left; by sequence model)
- Shewanella halifaxensis (strain HAW-EB4): sucC, Succinate--CoA ligase [ADP-forming] subunit beta (B0TJP8; physiological direction right-to-left; by sequence model)
- Shewanella loihica (strain ATCC BAA-1088 / PV-4): sucC, Succinate--CoA ligase [ADP-forming] subunit beta (A3QDH6; physiological direction right-to-left; by sequence model)
- Shewanella oneidensis (strain ATCC 700550 / JCM 31522 / CIP 106686 / LMG 19005 / NCIMB 14063 / MR-1): sucC, Succinate--CoA ligase [ADP-forming] subunit beta (Q8EFN8; physiological direction right-to-left; by sequence model)
- Shewanella pealeana (strain ATCC 700345 / ANG-SQ1): sucC, Succinate--CoA ligase [ADP-forming] subunit beta (A8H3H6; physiological direction right-to-left; by sequence model)
- Shewanella piezotolerans (strain WP3 / JCM 13877): sucC, Succinate--CoA ligase [ADP-forming] subunit beta (B8CR00; physiological direction right-to-left; by sequence model)
- Shewanella putrefaciens (strain CN-32 / ATCC BAA-453): sucC, Succinate--CoA ligase [ADP-forming] subunit beta (A4Y7Q5; physiological direction right-to-left; by sequence model)
- Shewanella sediminis (strain HAW-EB3): sucC, Succinate--CoA ligase [ADP-forming] subunit beta (A8FX46; physiological direction right-to-left; by sequence model)
- Shewanella sp. (strain ANA-3): sucC, Succinate--CoA ligase [ADP-forming] subunit beta (A0KVX6; physiological direction right-to-left; by sequence model)
- Shewanella sp. (strain MR-4): sucC, Succinate--CoA ligase [ADP-forming] subunit beta (Q0HJQ4; physiological direction right-to-left; by sequence model)
- Shewanella sp. (strain MR-7): sucC, Succinate--CoA ligase [ADP-forming] subunit beta (Q0HW00; physiological direction right-to-left; by sequence model)
- Shewanella sp. (strain W3-18-1): sucC, Succinate--CoA ligase [ADP-forming] subunit beta (A1RIT3; physiological direction right-to-left; by sequence model)
- Shewanella woodyi (strain ATCC 51908 / MS32): sucC, Succinate--CoA ligase [ADP-forming] subunit beta (B1KPH0; physiological direction right-to-left; by sequence model)
- Shigella boydii serotype 18 (strain CDC 3083-94 / BS512): sucC, Succinate--CoA ligase [ADP-forming] subunit beta (B2TUB2; physiological direction right-to-left; by sequence model)
- Shigella boydii serotype 4 (strain Sb227): sucC, Succinate--CoA ligase [ADP-forming] subunit beta (Q324I4; physiological direction right-to-left; by sequence model)
- Shigella dysenteriae serotype 1 (strain Sd197): sucC, Succinate--CoA ligase [ADP-forming] subunit beta (Q32IK3; physiological direction right-to-left; by sequence model)
- Shigella flexneri: sucC, Succinate--CoA ligase [ADP-forming] subunit beta (P0A839; physiological direction right-to-left; by sequence model)
- Shigella flexneri serotype 5b (strain 8401): sucC, Succinate--CoA ligase [ADP-forming] subunit beta (Q0T6W6; physiological direction right-to-left; by sequence model)
- Shigella sonnei (strain Ss046): sucC, Succinate--CoA ligase [ADP-forming] subunit beta (Q3Z476; physiological direction right-to-left; by sequence model)
- Shouchella clausii (strain KSM-K16) (Alkalihalobacillus clausii): sucC, Succinate--CoA ligase [ADP-forming] subunit beta (Q5WFP4; physiological direction right-to-left; by sequence model)
- Sinorhizobium medicae (strain WSM419) (Ensifer medicae): sucC, Succinate--CoA ligase [ADP-forming] subunit beta (A6UDP2; physiological direction right-to-left; by sequence model)
- Sodalis glossinidius (strain morsitans): sucC, Succinate--CoA ligase [ADP-forming] subunit beta (Q2NUM2; physiological direction right-to-left; by sequence model)
- Solibacter usitatus (strain Ellin6076): sucC, Succinate--CoA ligase [ADP-forming] subunit beta (Q021N6; physiological direction right-to-left; by sequence model)
- Sorangium cellulosum (strain So ce56) (Polyangium cellulosum (strain So ce56)): sucC, Succinate--CoA ligase [ADP-forming] subunit beta (A9GD65; physiological direction right-to-left; by sequence model)
- Staphylococcus aureus (strain COL): sucD, Succinate--CoA ligase [ADP-forming] subunit alpha (Q5HGI6; physiological direction right-to-left; by sequence model); sucC, Succinate--CoA ligase [ADP-forming] subunit beta (Q5HGI7; physiological direction right-to-left; by sequence model)
- Staphylococcus aureus (strain JH1): sucC, Succinate--CoA ligase [ADP-forming] subunit beta (A6U164; physiological direction right-to-left; by sequence model)
- Staphylococcus aureus (strain JH9): sucC, Succinate--CoA ligase [ADP-forming] subunit beta (A5ISD0; physiological direction right-to-left; by sequence model)
- Staphylococcus aureus (strain MRSA252): sucD, Succinate--CoA ligase [ADP-forming] subunit alpha (Q6GHI9; physiological direction right-to-left; by sequence model); sucC, Succinate--CoA ligase [ADP-forming] subunit beta (Q6GHJ0; physiological direction right-to-left; by sequence model)
- Staphylococcus aureus (strain MSSA476): sucD, Succinate--CoA ligase [ADP-forming] subunit alpha (Q6G9W7; physiological direction right-to-left; by sequence model); sucC, Succinate--CoA ligase [ADP-forming] subunit beta (Q6G9W8; physiological direction right-to-left; by sequence model)
- Staphylococcus aureus (strain MW2): sucC, Succinate--CoA ligase [ADP-forming] subunit beta (P66872; physiological direction right-to-left; by sequence model); sucD, Succinate--CoA ligase [ADP-forming] subunit alpha (Q8NX01; physiological direction right-to-left; by sequence model)
- Staphylococcus aureus (strain Mu3 / ATCC 700698): sucC, Succinate--CoA ligase [ADP-forming] subunit beta (A7X1L8; physiological direction right-to-left; by sequence model)
- Staphylococcus aureus (strain Mu50 / ATCC 700699): sucD, Succinate--CoA ligase [ADP-forming] subunit alpha (P66866; physiological direction right-to-left; by sequence model); sucC, Succinate--CoA ligase [ADP-forming] subunit beta (P66871; physiological direction right-to-left; by sequence model)
- Staphylococcus aureus (strain N315): sucD, Succinate--CoA ligase [ADP-forming] subunit alpha (P99070; physiological direction right-to-left; by sequence model); sucC, Succinate--CoA ligase [ADP-forming] subunit beta (P99071; physiological direction right-to-left; by sequence model)
- Staphylococcus aureus (strain NCTC 8325 / PS 47): sucC, Succinate--CoA ligase [ADP-forming] subunit beta (Q2FZ37; physiological direction right-to-left; by sequence model)
- Staphylococcus aureus (strain Newman): sucC, Succinate--CoA ligase [ADP-forming] subunit beta (A6QGE5; physiological direction right-to-left; by sequence model)
- Staphylococcus aureus (strain USA300 / TCH1516): sucC, Succinate--CoA ligase [ADP-forming] subunit beta (A8Z3S5; physiological direction right-to-left; by sequence model)
- Staphylococcus aureus (strain USA300): sucC, Succinate--CoA ligase [ADP-forming] subunit beta (Q2FHJ3; physiological direction right-to-left; by sequence model)
- Staphylococcus aureus (strain bovine RF122 / ET3-1): sucC, Succinate--CoA ligase [ADP-forming] subunit beta (Q2YXM1; physiological direction right-to-left; by sequence model)
- Staphylococcus carnosus (strain TM300): sucC, Succinate--CoA ligase [ADP-forming] subunit beta (B9DPG0; physiological direction right-to-left; by sequence model)
- Staphylococcus epidermidis (strain ATCC 12228 / FDA PCI 1200): sucD, Succinate--CoA ligase [ADP-forming] subunit alpha (Q8CPH4; physiological direction right-to-left; by sequence model); sucC, Succinate--CoA ligase [ADP-forming] subunit beta (Q8CPH5; physiological direction right-to-left; by sequence model)
- Staphylococcus epidermidis (strain ATCC 35984 / DSM 28319 / BCRC 17069 / CCUG 31568 / BM 3577 / RP62A): sucD, Succinate--CoA ligase [ADP-forming] subunit alpha (Q5HPU4; physiological direction right-to-left; by sequence model); sucC, Succinate--CoA ligase [ADP-forming] subunit beta (Q5HPU5; physiological direction right-to-left; by sequence model)
- Staphylococcus haemolyticus (strain JCSC1435): sucC, Succinate--CoA ligase [ADP-forming] subunit beta (Q4L5U8; physiological direction right-to-left; by sequence model)
- Staphylococcus saprophyticus subsp. saprophyticus (strain ATCC 15305 / DSM 20229 / NCIMB 8711 / NCTC 7292 / S-41): sucC, Succinate--CoA ligase [ADP-forming] subunit beta (Q49X32; physiological direction right-to-left; by sequence model)
- Staphylothermus marinus (strain ATCC 43588 / DSM 3639 / JCM 9404 / F1): sucC, Succinate--CoA ligase [ADP-forming] subunit beta (A3DLR9; physiological direction right-to-left; by sequence model)
- Stenotrophomonas maltophilia (strain K279a): sucC, Succinate--CoA ligase [ADP-forming] subunit beta (B2FRS3; physiological direction right-to-left; by sequence model)
- Stenotrophomonas maltophilia (strain R551-3): sucC, Succinate--CoA ligase [ADP-forming] subunit beta (B4ST72; physiological direction right-to-left; by sequence model)
- Streptomyces coelicolor (strain ATCC BAA-471 / A3(2) / M145): sucC2, Succinate--CoA ligase [ADP-forming] subunit beta 2 (O87840; physiological direction right-to-left; by sequence model); sucC1, Succinate--CoA ligase [ADP-forming] subunit beta 1 (Q9KY56; physiological direction right-to-left; by sequence model)
- Streptomyces griseus subsp. griseus (strain JCM 4626 / CBS 651.72 / NBRC 13350 / KCC S-0626 / ISP 5235): sucC, Succinate--CoA ligase [ADP-forming] subunit beta (B1W3P6; physiological direction right-to-left; by sequence model)
- Stutzerimonas stutzeri (strain A1501) (Pseudomonas stutzeri): sucC, Succinate--CoA ligase [ADP-forming] subunit beta (A4VKQ1; physiological direction right-to-left; by sequence model)
- Sulfurihydrogenibium sp. (strain YO3AOP1): sucC, Succinate--CoA ligase [ADP-forming] subunit beta (B2V8I4; physiological direction right-to-left; by sequence model)
- Sulfurimonas denitrificans (strain ATCC 33889 / DSM 1251) (Thiomicrospira denitrificans (strain ATCC 33889 / DSM 1251)): sucC, Succinate--CoA ligase [ADP-forming] subunit beta (Q30RQ3; physiological direction right-to-left; by sequence model)
- Sulfurovum sp. (strain NBC37-1): sucC, Succinate--CoA ligase [ADP-forming] subunit beta (A6Q7S7; physiological direction right-to-left; by sequence model)
- Syntrophobacter fumaroxidans (strain DSM 10017 / MPOB): sucC, Succinate--CoA ligase [ADP-forming] subunit beta (A0LIY8; physiological direction right-to-left; by sequence model)
- Syntrophotalea carbinolica (strain DSM 2380 / NBRC 103641 / GraBd1) (Pelobacter carbinolicus): sucC, Succinate--CoA ligase [ADP-forming] subunit beta (Q3A7Y4; physiological direction right-to-left; by sequence model)
- Teredinibacter turnerae (strain ATCC 39867 / T7901): sucC, Succinate--CoA ligase [ADP-forming] subunit beta (C5BL83; physiological direction right-to-left; by sequence model)
- Thioalkalivibrio sulfidiphilus (strain HL-EbGR7): sucC, Succinate--CoA ligase [ADP-forming] subunit beta (B8GN38; physiological direction right-to-left; by sequence model)
- Thiobacillus denitrificans (strain ATCC 25259 / T1): sucC, Succinate--CoA ligase [ADP-forming] subunit beta (Q3SKM1; physiological direction right-to-left; by sequence model)
- Tolumonas auensis (strain DSM 9187 / NBRC 110442 / TA 4): sucC, Succinate--CoA ligase [ADP-forming] subunit beta (C4L8V5; physiological direction right-to-left; by sequence model)
- Trichlorobacter lovleyi (strain ATCC BAA-1151 / DSM 17278 / SZ) (Geobacter lovleyi): sucC, Succinate--CoA ligase [ADP-forming] subunit beta (B3E7B3; physiological direction right-to-left; by sequence model)
- Trichomonas vaginalis: ALPHA-SCS3, Succinate--CoA ligase [ADP-forming] subunit alpha-3, mitochondrial (P53401)
- Verminephrobacter eiseniae (strain EF01-2): sucC, Succinate--CoA ligase [ADP-forming] subunit beta (A1WLG5; physiological direction right-to-left; by sequence model)
- Vibrio atlanticus (strain LGP32) (Vibrio splendidus (strain Mel32)): sucC, Succinate--CoA ligase [ADP-forming] subunit beta (B7VI35; physiological direction right-to-left; by sequence model)
- Vibrio campbellii (strain ATCC BAA-1116): sucC, Succinate--CoA ligase [ADP-forming] subunit beta (A7N158; physiological direction right-to-left; by sequence model)
- Vibrio cholerae serotype O1 (strain ATCC 39315 / El Tor Inaba N16961): sucC, Succinate--CoA ligase [ADP-forming] subunit beta (Q9KQB5; physiological direction right-to-left; by sequence model)
- Vibrio cholerae serotype O1 (strain ATCC 39541 / Classical Ogawa 395 / O395): sucC, Succinate--CoA ligase [ADP-forming] subunit beta (A5F6G6; physiological direction right-to-left; by sequence model)
- Vibrio cholerae serotype O1 (strain M66-2): sucC, Succinate--CoA ligase [ADP-forming] subunit beta (C3LP35; physiological direction right-to-left; by sequence model)
- Vibrio parahaemolyticus serotype O3:K6 (strain RIMD 2210633): sucC, Succinate--CoA ligase [ADP-forming] subunit beta (Q87RE8; physiological direction right-to-left; by sequence model)
- Vibrio vulnificus (strain CMCP6): sucC, Succinate--CoA ligase [ADP-forming] subunit beta (Q8DFQ1; physiological direction right-to-left; by sequence model)
- Vibrio vulnificus (strain YJ016): sucC, Succinate--CoA ligase [ADP-forming] subunit beta (Q7MMN3; physiological direction right-to-left; by sequence model)
- Wolbachia pipientis subsp. Culex pipiens (strain wPip): sucC, Succinate--CoA ligase [ADP-forming] subunit beta (B3CME9; physiological direction right-to-left; by sequence model)
- Wolbachia pipientis wMel: sucC, Succinate--CoA ligase [ADP-forming] subunit beta (Q73FW3; physiological direction right-to-left; by sequence model)
- Wolbachia sp. subsp. Brugia malayi (strain TRS): sucC, Succinate--CoA ligase [ADP-forming] subunit beta (Q5GSB6; physiological direction right-to-left; by sequence model)
- Wolbachia sp. subsp. Drosophila simulans (strain wRi): sucC, Succinate--CoA ligase [ADP-forming] subunit beta (C0R4N4; physiological direction right-to-left; by sequence model)
- Wolinella succinogenes (strain ATCC 29543 / DSM 1740 / CCUG 13145 / JCM 31913 / LMG 7466 / NCTC 11488 / FDC 602W) (Vibrio succinogenes): sucC, Succinate--CoA ligase [ADP-forming] subunit beta (Q7M9A6; physiological direction right-to-left; by sequence model)
- Xanthomonas campestris pv. campestris (strain 8004): sucC, Succinate--CoA ligase [ADP-forming] subunit beta (Q4UXU0; physiological direction right-to-left; by sequence model)
- Xanthomonas campestris pv. campestris (strain ATCC 33913 / DSM 3586 / NCPPB 528 / LMG 568 / P 25): sucC, Succinate--CoA ligase [ADP-forming] subunit beta (Q8P676; physiological direction right-to-left; by sequence model)
- Xanthomonas campestris pv. campestris (strain B100): sucC, Succinate--CoA ligase [ADP-forming] subunit beta (B0RPQ9; physiological direction right-to-left; by sequence model)
- Xanthomonas citri pv. citri (strain 306): sucC, Succinate--CoA ligase [ADP-forming] subunit beta (Q8PHL5; physiological direction right-to-left; by sequence model)
- Xanthomonas euvesicatoria pv. vesicatoria (strain 85-10) (Xanthomonas campestris pv. vesicatoria): sucC, Succinate--CoA ligase [ADP-forming] subunit beta (Q3BQ83; physiological direction right-to-left; by sequence model)
- Xanthomonas oryzae pv. oryzae (strain KACC10331 / KXO85): sucC, Succinate--CoA ligase [ADP-forming] subunit beta (Q5H2H4; physiological direction right-to-left; by sequence model)
- Xanthomonas oryzae pv. oryzae (strain MAFF 311018): sucC, Succinate--CoA ligase [ADP-forming] subunit beta (Q2P5E6; physiological direction right-to-left; by sequence model)
- Xanthomonas oryzae pv. oryzae (strain PXO99A): sucC, Succinate--CoA ligase [ADP-forming] subunit beta (B2ST87; physiological direction right-to-left; by sequence model)
- Xylella fastidiosa (strain 9a5c): sucC, Succinate--CoA ligase [ADP-forming] subunit beta (Q9PAH1; physiological direction right-to-left; by sequence model)
- Xylella fastidiosa (strain M12): sucC, Succinate--CoA ligase [ADP-forming] subunit beta (B0U5F8; physiological direction right-to-left; by sequence model)
- Xylella fastidiosa (strain M23): sucC, Succinate--CoA ligase [ADP-forming] subunit beta (B2I9R4; physiological direction right-to-left; by sequence model)
- Xylella fastidiosa (strain Temecula1 / ATCC 700964): sucC, Succinate--CoA ligase [ADP-forming] subunit beta (Q87A98; physiological direction right-to-left; by sequence model)
- Yersinia enterocolitica serotype O:8 / biotype 1B (strain NCTC 13174 / 8081): sucC, Succinate--CoA ligase [ADP-forming] subunit beta (A1JRB6; physiological direction right-to-left; by sequence model)
- Yersinia pestis: sucC, Succinate--CoA ligase [ADP-forming] subunit beta (Q8ZH00; physiological direction right-to-left; by sequence model)
- Yersinia pestis (strain Pestoides F): sucC, Succinate--CoA ligase [ADP-forming] subunit beta (A4TNT8; physiological direction right-to-left; by sequence model)
- Yersinia pestis bv. Antiqua (strain Angola): sucC, Succinate--CoA ligase [ADP-forming] subunit beta (A9R2F2; physiological direction right-to-left; by sequence model)
- Yersinia pestis bv. Antiqua (strain Antiqua): sucC, Succinate--CoA ligase [ADP-forming] subunit beta (Q1CAG1; physiological direction right-to-left; by sequence model)
- Yersinia pestis bv. Antiqua (strain Nepal516): sucC, Succinate--CoA ligase [ADP-forming] subunit beta (Q1CFM0; physiological direction right-to-left; by sequence model)
- Yersinia pseudotuberculosis serotype I (strain IP32953): sucC, Succinate--CoA ligase [ADP-forming] subunit beta (Q66DA0; physiological direction right-to-left; by sequence model)
- Yersinia pseudotuberculosis serotype IB (strain PB1/+): sucC, Succinate--CoA ligase [ADP-forming] subunit beta (B2K8F1; physiological direction right-to-left; by sequence model)
- Yersinia pseudotuberculosis serotype O:1b (strain IP 31758): sucC, Succinate--CoA ligase [ADP-forming] subunit beta (A7FKR4; physiological direction right-to-left; by sequence model)
- Yersinia pseudotuberculosis serotype O:3 (strain YPIII): sucC, Succinate--CoA ligase [ADP-forming] subunit beta (B1JG57; physiological direction right-to-left; by sequence model)
- Zymomonas mobilis subsp. mobilis (strain ATCC 31821 / ZM4 / CP4): sucC, Succinate--CoA ligase [ADP-forming] subunit beta (Q5NMF5; physiological direction right-to-left; by sequence model)

Literature: PMID:10353839, PMID:40108300, PMID:23088689
